Pathway figure: Arginine sensing mechanisms and regulation of bacterial fitness factors
Paper: Arginine at the host-pathogen interface. Brooke E. Ryan, et al. Infect Immun. 2025 Aug;93(8). PMC12341379, F2

Caption: Arginine sensing mechanisms and regulation of bacterial fitness factors. Summary of arginine sensing mechanisms and ArgR regulation in gram-positive (left) and gram-negative (right) species. ArgR/AhrC functions as both a repressor and an activator depending on the bacterial species and context. Key bacterial fitness factors regulated by arginine across various bacterial species are illustrated, including biofilm formation, the T3SS, swarming motility, toxin production, Type IVA and Type IVB secretion systems (T4SS), and the T6SS. Additionally, ArgR/AhrC regulates a plethora of genes in multiple pathways including arginine biosynthesis, ADI pathway, arginine/peptide uptake/import, and the AST pathway. Regulation by the ArgR/AhrC complex is indicated by dotted lines for predicted regulation and solid lines for experimentally validated regulation. Green arrows identify positive regulation, and red arrows identify negative regulation. The orange boxes represent arginine sensing domains connected to c-di-GMP enzymes (VFT = Venus flytrap; PBPb = periplasmic substrate-binding)
